Organism: Homo sapiens
Assembly: Heterotetramer

Components:
- RBX1 (E3 ubiquitin-protein ligase RBX1, UniProt P62877), 1 copy
- SKP1 (S-phase kinase-associated protein 1, UniProt P63208), 1 copy
- CUL1 (Cullin-1, UniProt Q13616), 1 copy
- FBXL3 (F-box/LRR-repeat protein 3, UniProt Q9UKT7), 1 copy

EC: 2.3.2.27
PDB structures: 1LDJ
Evidence: biological system reconstruction evidence based on paralogy evidence used in manual assertion (ECO:0005546)
References: PMID 17463251, PMID 11961546, PMID 15520277, PMID 33234069, PMID 34445249

Complex: SCF E3 ubiquitin ligase complex, FBXL3 variant
Complex Portal accession: CPX-3291
Also called: CRL1-FBXL3 complex; SCF-FBXL3 complex

E3 ubiquitin ligase which catalyzes the transfer of ubiquitin from an E2 enzyme to a substrate bound to a substrate receptor by promoting the formation of an isopeptide bond between the Ub carboxy-terminus and specific lysine side chains on the substrate. SCF-FBXL3 target proteins include circadian rhythm proteins CRY1 (Q16526) and CRY2 (Q49AN0), thus maintaining circadian clock oscillations, and MYC (P01106) which controls cell proliferation.

Properties: The cullin protein (CUL1) acts as an assembly factor that provides a scaffold for assembly of a RING box-domain protein (RBX1), the adaptor protein (SKP1) and a substrate receptor. CUL1 consists of an N-terminal helical region that adopts a long stalk-like structure and binds the SKP1-F box protein, and a C-terminal globular domain that binds RBX1. CUL1 binds the SKP1-F box protein complex through the N-terminal portion of its first cullin repeat interacting with both SKP1 and the F-box motif

Gene Ontology: regulation of circadian rhythm (GO:0042752); SCF ubiquitin ligase complex (GO:0019005); ubiquitin binding (GO:0043130); ubiquitin protein ligase activity (GO:0061630); SCF-dependent proteasomal ubiquitin-dependent protein catabolic process (GO:0031146)